Pathway figure: MYC-dependent metabolic reprograming in immunity As schematically shown here, MYC regulates immune cell metabolic reprogramming in different contexts
Paper: MYC in Regulating Immunity: Metabolism and Beyond. J.N. Rashida Gnanaprakasam, et al. Genes (Basel). 2017 Mar;8(3):88. PMC5368692, F2
Automatic matches of the figure's words to Homo sapiens gene names (unchecked): MYC, MYCL, BCR

Caption: MYC-dependent metabolic reprograming in immunity As schematically shown here, MYC regulates immune cell metabolic reprogramming in different contexts. Colony-stimulating factor-1 (CSF-1) induces MYC expression and engages glycolysis and glutaminolysis that are required for driving macrophage proliferation. Maturation of DCs relies oxidative phosphorylation (OXPHOS) and is associated with Interferon (IFN) mediated MYCL upregulation. MYC is a component of the T cell receptor (TCR) mediated transcriptional network in T cells and coordinately controls glycolysis, pentose phosphate pathway (PPP) and glutaminolysis to support proliferation and differentiation following T cell activation. Upon BCR stimulation, upregulated MYC drives glycolysis, glutaminolysis and OXPHOS to support B cell growth and proliferation. MΦ: Macrophages; DC: Dendritic cells; BCR: B cell receptor.
